Curated chemical-gene interactions, Comparative Toxicogenomics Database
Organism: Mus musculus

Effects on cell and tissue processes:
- the compound results in increased calcium channel activity, in Neurons, Cell Line, Tumor (PMID 30114691)

Compound: 5,6-dichloro-1-ethyl-1,3-dihydro-2H-benzimidazol-2-one (MeSH C507351)
